Curated chemical-gene interactions, Comparative Toxicogenomics Database
Organism: Cyprinus carpio

The compound results in decreased expression of mRNA:
- IL11A, IL12A, IL12BA, IL1B, IL6, M17, RELA, TNFA, TNFB (PMID 28263824)

The compound results in increased expression of mRNA:
- IFNG1, IFNG1R, IFNPHI1, IL10 (PMID 28263824)

The compound results in decreased expression of protein:
- NOS2 (PMID 28263824)

Interactions in context:
- [Amitriptyline co-treated with Fluoxetine co-treated with the compound] inhibits the reaction [Lipopolysaccharides results in increased expression of CXCL8B.1 mRNA] (PMID 28263824)
- the compound inhibits the reaction [Lipopolysaccharides results in increased expression of CXCL8B.1 mRNA] (PMID 28263824)
- [Amitriptyline co-treated with Fluoxetine co-treated with the compound] results in increased expression of IFNG1 mRNA (PMID 28263824)
- [Amitriptyline co-treated with Fluoxetine co-treated with the compound] inhibits the reaction [Lipopolysaccharides results in decreased expression of IFNG1R mRNA] (PMID 28263824)
- [Amitriptyline co-treated with Fluoxetine co-treated with the compound] results in increased expression of IFNG1R mRNA (PMID 28263824)
- the compound inhibits the reaction [Lipopolysaccharides results in decreased expression of IFNG1R mRNA] (PMID 28263824)
- pyrrolidine dithiocarbamic acid inhibits the reaction [the compound results in increased expression of IFNG1R mRNA] (PMID 28263824)
- [Amitriptyline co-treated with Fluoxetine co-treated with the compound] results in increased expression of IFNPHI1 mRNA (PMID 28263824)
- [Amitriptyline co-treated with Fluoxetine co-treated with the compound] results in increased expression of IL10 mRNA (PMID 28263824)
- [Lipopolysaccharides co-treated with [Amitriptyline co-treated with Fluoxetine co-treated with the compound]] results in increased expression of IL10 mRNA (PMID 28263824)
- [Lipopolysaccharides co-treated with the compound] results in increased expression of IL10 mRNA (PMID 28263824)
- pyrrolidine dithiocarbamic acid inhibits the reaction [[Amitriptyline co-treated with Fluoxetine co-treated with the compound] results in increased expression of IL10 mRNA] (PMID 28263824)
- pyrrolidine dithiocarbamic acid inhibits the reaction [the compound results in increased expression of IL10 mRNA] (PMID 28263824)
- [Amitriptyline co-treated with Fluoxetine co-treated with the compound] inhibits the reaction [Lipopolysaccharides results in increased expression of IL11A mRNA] (PMID 28263824)
- [Amitriptyline co-treated with Fluoxetine co-treated with the compound] results in decreased expression of IL11A mRNA (PMID 28263824)
- the compound inhibits the reaction [Lipopolysaccharides results in increased expression of IL11A mRNA] (PMID 28263824)
- pyrrolidine dithiocarbamic acid inhibits the reaction [the compound results in decreased expression of IL11A mRNA] (PMID 28263824)
- [Amitriptyline co-treated with Fluoxetine co-treated with the compound] inhibits the reaction [Lipopolysaccharides results in increased expression of IL12A mRNA] (PMID 28263824)
- [Amitriptyline co-treated with Fluoxetine co-treated with the compound] results in decreased expression of IL12A mRNA (PMID 28263824)
- the compound inhibits the reaction [Lipopolysaccharides results in increased expression of IL12A mRNA] (PMID 28263824)
- [Amitriptyline co-treated with Fluoxetine co-treated with the compound] inhibits the reaction [Lipopolysaccharides results in increased expression of IL12BA mRNA] (PMID 28263824)
- [Amitriptyline co-treated with Fluoxetine co-treated with the compound] results in decreased expression of IL12BA mRNA (PMID 28263824)
- the compound inhibits the reaction [Lipopolysaccharides results in increased expression of IL12BA mRNA] (PMID 28263824)
- [Amitriptyline co-treated with Fluoxetine co-treated with the compound] inhibits the reaction [Lipopolysaccharides results in increased expression of IL1B mRNA] (PMID 28263824)
- [Amitriptyline co-treated with Fluoxetine co-treated with the compound] results in decreased expression of IL1B mRNA (PMID 28263824)
- the compound inhibits the reaction [Lipopolysaccharides results in increased expression of IL1B mRNA] (PMID 28263824)
- pyrrolidine dithiocarbamic acid inhibits the reaction [[Amitriptyline co-treated with Fluoxetine co-treated with the compound] results in decreased expression of IL1B mRNA] (PMID 28263824)
- [Amitriptyline co-treated with Fluoxetine co-treated with the compound] inhibits the reaction [Lipopolysaccharides results in increased expression of IL6 mRNA] (PMID 28263824)
- [Amitriptyline co-treated with Fluoxetine co-treated with the compound] results in decreased expression of IL6 mRNA (PMID 28263824)
- the compound inhibits the reaction [Lipopolysaccharides results in increased expression of IL6 mRNA] (PMID 28263824)
- [Amitriptyline co-treated with Fluoxetine co-treated with the compound] inhibits the reaction [Lipopolysaccharides results in increased expression of M17 mRNA] (PMID 28263824)
- [Amitriptyline co-treated with Fluoxetine co-treated with the compound] results in decreased expression of M17 mRNA (PMID 28263824)
- the compound inhibits the reaction [Lipopolysaccharides results in increased expression of M17 mRNA] (PMID 28263824)
- pyrrolidine dithiocarbamic acid inhibits the reaction [[Amitriptyline co-treated with Fluoxetine co-treated with the compound] results in decreased expression of M17 mRNA] (PMID 28263824)
- pyrrolidine dithiocarbamic acid inhibits the reaction [the compound results in decreased expression of M17 mRNA] (PMID 28263824)
- [Amitriptyline co-treated with Fluoxetine co-treated with the compound] results in decreased expression of NOS2 protein (PMID 28263824)
- [Amitriptyline co-treated with Fluoxetine co-treated with the compound] results in decreased expression of RELA mRNA (PMID 28263824)
- [Amitriptyline co-treated with Fluoxetine co-treated with the compound] results in decreased expression of TNFA mRNA (PMID 28263824)
- pyrrolidine dithiocarbamic acid inhibits the reaction [[Amitriptyline co-treated with Fluoxetine co-treated with the compound] results in decreased expression of TNFA mRNA] (PMID 28263824)
- [Amitriptyline co-treated with Fluoxetine co-treated with the compound] results in decreased expression of TNFB mRNA (PMID 28263824)

Effects on cell and tissue processes:
- [Amitriptyline co-treated with Fluoxetine co-treated with the compound] results in increased positive regulation of ATP-dependent activity, in Macrophages, Cells, Cultured (PMID 28263824)
- the compound results in increased positive regulation of cell death, in Macrophages, Cells, Cultured (PMID 28263824)
- [Amitriptyline co-treated with Fluoxetine co-treated with the compound] results in decreased positive regulation of defense response to bacterium, in Macrophages, Cells, Cultured (PMID 28263824)
- [[Amitriptyline co-treated with Fluoxetine co-treated with the compound] results in decreased positive regulation of defense response to bacterium] which results in decreased positive regulation of leukocyte mediated cytotoxicity, in Macrophages, Cells, Cultured (PMID 28263824)
- [[Amitriptyline co-treated with Fluoxetine co-treated with the compound] results in decreased positive regulation of defense response to bacterium] which results in decreased positive regulation of phagocytosis, in Macrophages, Cells, Cultured (PMID 28263824)
- the compound results in decreased positive regulation of defense response to bacterium, in Macrophages, Cells, Cultured (PMID 28263824)
- [the compound results in decreased positive regulation of defense response to bacterium] which results in decreased positive regulation of leukocyte mediated cytotoxicity, in Macrophages, Cells, Cultured (PMID 28263824)
- [the compound results in decreased positive regulation of defense response to bacterium] which results in decreased positive regulation of phagocytosis, in Macrophages, Cells, Cultured (PMID 28263824)
- [Amitriptyline co-treated with Fluoxetine co-treated with the compound] results in decreased positive regulation of nitric-oxide synthase activity, in Macrophages, Cells, Cultured (PMID 28263824)
- [[Amitriptyline co-treated with Fluoxetine co-treated with the compound] results in decreased positive regulation of nitric-oxide synthase activity] which results in decreased abundance of Nitric Oxide, in Macrophages, Cells, Cultured (PMID 28263824)
- the compound results in decreased positive regulation of nitric-oxide synthase activity, in Macrophages, Cells, Cultured (PMID 28263824)
- [Amitriptyline co-treated with Fluoxetine co-treated with the compound] results in decreased positive regulation of reactive oxygen species biosynthetic process, in Macrophages, Cells, Cultured (PMID 28263824)
- [Amitriptyline co-treated with Fluoxetine co-treated with the compound] results in decreased positive regulation of response to oxidative stress, in Macrophages, Cells, Cultured (PMID 28263824)
- [[Amitriptyline co-treated with Fluoxetine co-treated with the compound] results in decreased positive regulation of response to oxidative stress] which results in decreased abundance of Antioxidants, in Macrophages, Cells, Cultured (PMID 28263824)
- the compound results in decreased positive regulation of response to oxidative stress, in Macrophages, Cells, Cultured (PMID 28263824)
- [the compound results in decreased positive regulation of response to oxidative stress] which results in decreased abundance of Antioxidants, in Macrophages, Cells, Cultured (PMID 28263824)

Compound: Mianserin (MeSH D008803)
